EC 2.7.1.82: ethanolamine kinase (BRENDA) (part 2 of 2)
Reaction: ATP + ethanolamine = ADP + O-Phosphoethanolamine

Function:
- evolution (human ethanolamine kinase exists as three isoforms: EK1, EK2alpha and EK2beta, encoded by two separate genes; ek1, which produces the ek1 transcript variant 1, and ek2, which undergoes alternative splicing to produce ek2alpha (NCBI reference: NM_018208.2) and ek2beta (GenBank reference: AK001623.1) transcript variants. ek2alpha and ek2beta are respectively translated into EK2alpha and EK2beta); Homo sapiens [Ling 2015]
- evolution (the enzmye belongs to the choline/ethanolamine kinase (CEK) family catalyzing the initial steps of phospholipid biosynthesis); Arabidopsis thaliana [Lin 2015]
- malfunction (knocking out of CEK4 caused an embryo-lethal phenotype with defective embryo development, which is complemented by transformation of genomic CEK4. Overexpression of enzyme CEK4 in wild-type Arabidopsis thaliana increases the levels of phosphatidylcholine in seedlings and mature siliques and of major membrane lipids in seedlings and triacylglycerol in mature siliques); Arabidopsis thaliana [Lin 2015]
- malfunction (somatic enzyme mutations targeted to two contiguous amino acids in the ETNK1 kinase domain are involved in systemic mastocytosis with eosinophilia and chronic myelomonocytic leukemia, phenotypes, overview); Homo sapiens [Lasho 2015]
- malfunction (the gene Treki deletion mutant strain is less sensitive to cell wall stressors calcofluor white and Congo red and releases fewer protoplasts during cell wall digestion than the parent strain QM9414. The expression levels of five genes that encode chitin synthases are drastically increased in the Treki1 mutant, the chitin content is also increased in the null mutant of Treki1 comparing to the parent strain, and the Treki1 mutant exhibits defects in radial growth, conidiation and the accumulation of ethanolamine, phenotype overview); Trichoderma reesei [He 2015]
- metabolism (a key enzyme in cellular phospholipid synthesis); Homo sapiens [Kuan 2016]
- metabolism (catalyzes the committed step of phosphatidylethanolamine synthesis via the CDP-ethanolamine pathway); Trichoderma reesei [He 2015]
- metabolism (choline kinase and ethanolamine kinase are enzymes that initiate the first step in the Kennedy pathway, resulting in the biosynthesis of phosphatidylcholine and phosphatidylethanolamine. Expression profiling of ethanolamine kinase in MCF-7, HCT-116 and Hep-G2 cells, and the transcriptional regulation by epigenetic modification); Homo sapiens [Ling 2015]
- metabolism (the enzyme catalyzes the initial steps of phospholipid biosynthesis); Arabidopsis thaliana [Lin 2015]
- physiological function (enzyme CEK4 may be the plasma membrane-localized isoform of the CEK family involved in the rate-limiting step of phosphatidylcholine biosynthesis and appears to be required for embryo development in Arabidopsis thaliana); Arabidopsis thaliana [Lin 2015]
- physiological function (splicing variant ek2beta exhibits a markedly low mRNA transcript level in all three of the cancer cell lines examined, thus suggesting that transcription of the ek2beta gene may be negligible and this isoform may not have a significant role in phosphatidyletanolamine synthesis in the three cancer cell lines); Homo sapiens [Ling 2015]
- physiological function (the enzyme plays a key role in growth and development and in the maintenance of cell wall integrity in Trichoderma reesei); Trichoderma reesei [He 2015]

Expression:
- up-regulated (expression levels increases during erythrocytic development); Plasmodium falciparum 3D7 [Alberge 2010]
- up-regulated (substantial induction of splicing variant ek2alpha mRNA expression in response to trichostatin A treatment in Hep-G2 cells, the elevated ek2alpha mRNA expression may be due to the accumulation of acetylated histones H3 and H4, located around the promoter regions. Trichostatin A may also induce the recruitment of euchromatic markers and RNA polymerase II to the transcription factor complex that binds to the promoter, thus facilitating gene transcription); Homo sapiens [Ling 2015]
- up-regulated (treatment of HCT-116 cells with trichostatin A (TSA), a histone deacetylase inhibitor, significantly upregulates the eki1 promoter activity through the Sp(-40/-31) site and increases the endogenous expression of gene eki1. Trichostatin A increases the binding of Sp1, Sp3 and RNA polymerase II to the ek1 promoter in HCT116 cells, molecular mechanism, overview. The effect of TSA on ek1 promoter activity is cell-line specific as TSA treatment does not affect ek1 promoter activity in Hep-G2 cells); Homo sapiens [Kuan 2016]

Localisation:
- a small percentage is membrane associated; Rattus norvegicus [Brophy 1977]
- high speed supernatant; Bos taurus [Infante 1976]
- protein expression levels increase during erythrocytic development; Plasmodium falciparum [Alberge 2010]
- supernatant fraction; Bos taurus, Mus musculus, Rattus norvegicus [Infante 1976, Sung 1967, Weinhold 1972]
- the enzyme has no transmembrane domain; Arabidopsis thaliana [Lin 2015]
- cytoplasm; Rattus norvegicus, Plasmodium falciparum 3D7 [Spanner 1977, Alberge 2010]
- cytoplasm (of Plasmodium falciparum); Plasmodium falciparum [Alberge 2010]
- cytosol; Rattus norvegicus, Gallus gallus, Cavia porcellus, Mus musculus, Capra hircus, Columba livia, Heteropneustes fossilis, Hemidactylus sp., Hoplobatrachus tigerinus, Duttaphrynus melanostictus [Ishidate 1985, Upreti 1976, Brophy 1977]
- plasma membrane (mainly); Arabidopsis thaliana [Lin 2015]

Source tissue:
- beta isozyme, almost equal distribution in all tissues examined; Mus musculus [Aoyama 2002]
- enzyme CEK4 is preferentially expressed in the vasculature, organ boundaries, and mature embryos. Isozyme CEK4 shows increased expression in senescent tissues; Arabidopsis thaliana [Lin 2015]
- expression profile of the enzyme in cancer cell lines, overview; Homo sapiens [Ling 2015]
- expression profile of the enzyme in cancer cell lines, overview. Splice variant ek2beta exhibits a markedly low mRNA transcript level in all three of the cancer cell lines; Homo sapiens [Ling 2015]
- high enzyme expression levels in almost all cancer cells; Drosophila melanogaster [Pascual 2005]
- brain; Rattus norvegicus, Mus musculus [Upreti 1976, Tian 2006]
- brain (mushroom bodies); Drosophila melanogaster [Pascual 2005]
- brain (nerve endings from forebrain); Rattus norvegicus [Spanner 1977]
- cauline leaf; Arabidopsis thaliana [Lin 2020]
- colon carcinoma cell; Homo sapiens [Kuan 2016]
- Ehrlich ascites carcinoma cell; Mus musculus [Sung 1967]
- embryo; Arabidopsis thaliana [Lin 2015]
- flower (highest expression); Arabidopsis thaliana [Lin 2020]
- HCT-116 cell; Homo sapiens [Ling 2015, Kuan 2016]
- head; Drosophila melanogaster [Nyako 2001]
- heart; Mus musculus [Tian 2006]
- Hep-G2 cell; Homo sapiens [Ling 2015, Kuan 2016]
- Hep-G2 cell (expression levels of splicing variant ek2alpha is repressed in the HepG2 cells); Homo sapiens [Ling 2015]
- kidney; Rattus norvegicus, Mus musculus [Ishidate 1985, Ishidate 1997, Tian 2006]
- larva; Culex quinquefasciatus, Phormia regina [Ramabrahmam 1981, Shelley 1971]
- leaf; Spinacia oleracea, Arabidopsis thaliana [Macher 1976, Lin 2020]
- lens; Rattus norvegicus [Liu 1998]
- liver; Mus musculus, Rattus norvegicus, Homo sapiens [Upreti 1976, Brophy 1977, Weinhold 1974, Ishidate 1997, Weinhold 1972, Draus 1990, Uchida 1997, Tian 2006]
- liver (alpha isozyme); Mus musculus [Aoyama 2002]
- liver (in the livers of laying geese compared with prelaying geese, genes encoding ethanolamine kinase, vitellogenin I, apoVLDL-II, G-protein gamma-5 subunit, and leucyl-tRNA synthase are highly expressed); Anser sp. [Ding 2007]
- mammary gland; Bos taurus [Infante 1976]
- MCF-7 cell; Homo sapiens [Ling 2015, Kuan 2016]
- mushroom body (during metamorphosis); Drosophila melanogaster [Pascual 2005]
- mycelium; Trichoderma reesei [He 2015]
- neuroblast (dividing); Drosophila melanogaster [Pascual 2005]
- node; Arabidopsis thaliana [Lin 2020]
- placenta; Mus musculus [Tian 2006]
- pollen (high expression level of isozyme CEK4 in male reproductive organs); Arabidopsis thaliana [Lin 2015]
- root; Arabidopsis thaliana [Lin 2020]
- seed (germinating); Glycine max [Wharfe 1979]
- seedling; Arabidopsis thaliana [Lin 2015]
- Sertoli cell (high expression of isoform Eki2 at the time of sex-differentiation); Mus musculus [Gustin 2008]
- silique; Arabidopsis thaliana [Lin 2015]
- stem; Arabidopsis thaliana [Lin 2020]
- testis; Mus musculus [Tian 2006]
- testis (alpha isozyme); Mus musculus [Aoyama 2002]
- uterus; Mus musculus [Tian 2006]
- vascular system; Arabidopsis thaliana [Lin 2015]

Variants:
- construction of CEK4 knockout mutant, the CEK4 knockout causes embryonic lethality, and developmental arrest after the heart stage, with no defect in the pollen; Arabidopsis thaliana [Lin 2015]
- down-regulation of the expression of ethanolamine kinase and ethanolamine-phosphate cytidylyltransferase by RNAi results in inhibition of phosphatidylethanolamine synthesis in procyclic forms and, concomitantly, in a block in glycosylphosphatidylinositol attachment to procyclins and ethanolamine-phosphoglycerol modification of eukaryotic elongation factor 1A; Trypanosoma brucei [Signorell 2008]
- easily shocked mutation, significantly reduced levels of O-phosphoethanolamine and phosphatidylserine; Drosophila melanogaster [Nyako 2001]
- eki1Delta, main enzyme responsible for phosphoethanolamine synthesis eki1Delta cki1Delta, no residual enzymic activity; Saccharomyces cerevisiae [Kim 1999]
- targeted deletion of gene Treki1 by DNA insertion, Protoplast preparation and DNA-mediated transformation; Trichoderma reesei [He 2015]
- targeted disruption of Eki2 gene. No abnormalities in deficient mice with regard to embryonic and adult testis morphology, differentiation, function or fertility, and no significant differences in litter size, pup mortality rates or distribution of the sexes among the offspring compared with wild-type; Mus musculus [Gustin 2008]
- D816V (naturally occuring mutation involved in adult systemic mastocytosis, chronic myelomonocytic leukemia, or eosinophilia); Homo sapiens [Lasho 2015]
- G245A (naturally occuring mutation involved in adult systemic mastocytosis,with chronic myelomonocytic leukemia and/or eosinophilia, inactive mutant); Homo sapiens [Lasho 2015]
- N244K (naturally occuring mutation involved in adult systemic mastocytosis, with chronic myelomonocytic leukemia and/or eosinophilia, inactive mutant); Homo sapiens [Lasho 2015]
- N244S (naturally occuring mutation involved in adult systemic mastocytosis, with chronic myelomonocytic leukemia and/or eosinophilia, inactive mutant); Homo sapiens [Lasho 2015]
- N244T (naturally occuring mutation involved in adult systemic mastocytosis, with chronic myelomonocytic leukemia and/or eosinophilia, inactive mutant); Homo sapiens [Lasho 2015]

Subunits:
- x * 40000, about, sequence calculation; Arabidopsis thaliana [Lin 2015]
- dimer (2 * 17000-19000, SDS-PAGE, enzyme exists in monomeric and dimeric form); Glycine max [Wharfe 1979]
- dimer (2 * 42000, SDS-PAGE); Rattus norvegicus [Ishidate 1997]
- dimer (2 * 44000, SDS-PAGE); Homo sapiens [Ishidate 1997, Draus 1990]
- dimer (2 * 49100, calculated, 2 * 51655, MALDI-TOF); Trypanosoma brucei [Gibellini 2008]
- dimer (2 * 70140, calculated, 2 * 72614, MALDI-TOF); Trypanosoma brucei [Gibellini 2008]
- dimer (2 * 86000, SDS-PAGE); Rattus norvegicus [Uchida 1997]
- homodimer; Plasmodium falciparum 3D7 [Alberge 2010]
- monomer (1 * 17000-19000, SDS-PAGE, gel filtration, enzyme exists in monomeric and dimeric form); Glycine max [Wharfe 1979]
- oligomer (x * 47000, or x-y * 47000 + y * 43000, or x * 43000, active form consitsts of oligomers of alpha/beta isoforms, with relatively small parts of alpha/alpha or beta/beta homo-oligomers, SDS-PAGE); Mus musculus [Aoyama 2002]

Molecular weight:
- 100000 Da (gel filtration); Trypanosoma brucei [Gibellini 2008]
- 109000 Da (determined by gel filtration); Plasmodium falciparum 3D7 [Alberge 2010]
- 110000 Da (gel filtration); Spinacia oleracea [Macher 1976]
- 140000 Da (gel filtration); Trypanosoma brucei [Gibellini 2008]
- 160000 Da (ethanolamine kinase II, gel filtration); Rattus norvegicus [Weinhold 1974]
- 17000-19000 Da (gel filtration, monomeric form); Glycine max [Wharfe 1979]
- 190000 Da (gel filtration); Rattus norvegicus [Uchida 1997]
- 36000 Da (ethanolamine kinase I, gel filtration); Rattus norvegicus [Weinhold 1974]
- 36000-37000 Da (dimeric form, gel filtration); Glycine max [Wharfe 1979]
- 40000 Da (x * 40000, about, sequence calculation); Arabidopsis thaliana [Lin 2015]
- 42000 Da (2 * 42000, SDS-PAGE); Rattus norvegicus [Ishidate 1997]
- 43000 Da (x * 47000, or x-y * 47000 + y * 43000, or x * 43000, active form consitsts of oligomers of alpha/beta isoforms, with relatively small parts of alpha/alpha or beta/beta homo-oligomers, SDS-PAGE); Mus musculus [Aoyama 2002]
- 44000 Da (2 * 44000, SDS-PAGE); Homo sapiens [Ishidate 1997, Draus 1990]
- 44000 Da (gel filtration); Culex quinquefasciatus [Ramabrahmam 1981]
- 47000 Da (x * 47000, or x-y * 47000 + y * 43000, or x * 43000, active form consitsts of oligomers of alpha/beta isoforms, with relatively small parts of alpha/alpha or beta/beta homo-oligomers, SDS-PAGE); Mus musculus [Aoyama 2002]
- 48000 Da (determined by SDS-PAGE and Western Blot analysis); Plasmodium falciparum 3D7 [Alberge 2010]
- 49100 Da (2 * 49100, calculated, 2 * 51655, MALDI-TOF); Trypanosoma brucei [Gibellini 2008]
- 51655 Da (2 * 49100, calculated, 2 * 51655, MALDI-TOF); Trypanosoma brucei [Gibellini 2008]
- 70140 Da (2 * 70140, calculated, 2 * 72614, MALDI-TOF); Trypanosoma brucei [Gibellini 2008]
- 72614 Da (2 * 70140, calculated, 2 * 72614, MALDI-TOF); Trypanosoma brucei [Gibellini 2008]
- 86000 Da (2 * 86000, SDS-PAGE); Rattus norvegicus [Uchida 1997]
- 87000 Da (gel filtration); Homo sapiens [Ishidate 1997, Draus 1990]
- 90000 Da (gel filtration); Rattus norvegicus [Ishidate 1997]

pH optimum:
- 7.5-8.5 (ethanolamine kinase I); Rattus norvegicus [Weinhold 1974]
- 8; Flavobacterium rhenanum, Bos taurus [Faulkner 1974, Infante 1976]
- 8 (activity assay); Plasmodium falciparum 3D7 [Alberge 2010]
- 8-9; Rattus norvegicus [Ishidate 1985]
- 8-9.5 (ethanolamine kinase II); Rattus norvegicus [Weinhold 1974]
- 8.5; Rattus norvegicus, Glycine max [Weinhold 1972, Wharfe 1979]
- 8.5 (assay at); Saccharomyces cerevisiae [Kersting 2004]
- 8.5-10.5; Mus musculus [Sung 1967]

pH range:
- 7.4-10; Rattus norvegicus [Spanner 1977]
- 8-9 (80% of maximum activity at pH 8.0 and pH 9.0); Rattus norvegicus [Weinhold 1972]

Temperature optimum:
- 30 °C (assay at); Spinacia oleracea, Saccharomyces cerevisiae [Macher 1976, Kersting 2004]
- 37 °C; Culex quinquefasciatus [Ramabrahmam 1981]
- 37 °C (activity assay); Plasmodium falciparum 3D7 [Alberge 2010]
- 37 °C (assay at); Mus musculus [Sung 1967]

Thermal stability:
- 60 °C (20 min, complete inactivation); Culex quinquefasciatus [Ramabrahmam 1981]

Stability:
- inactivation by repeated freezing and thawing; Culex quinquefasciatus [Ramabrahmam 1981]

Storage:
- -20°C or 0-4°C, crude cell extract, appreciable loss of activity; Mus musculus [Sung 1967]
- -20°C, 0.02 M phosphate buffer, pH 7.0, 2.9 mM DTT, protein concentration 1.0 mg/ml, ethanolamine kinase I, 2 days, 40% loss of activity; Rattus norvegicus [Weinhold 1974]
- -20°C, 10 days, stable; Culex quinquefasciatus [Ramabrahmam 1981]
- 0-4°C or -20°C, partially purified enzyme, 10-14 days, 50% loss of activity; Spinacia oleracea [Macher 1976]
- 4°C, 1 week, ethanolamine kinase I, 50% loss of activity; Rattus norvegicus [Weinhold 1974]

Cloning:
- expressed in 293T cells; Mus musculus [Tian 2006]
- expressed in Escherichia coli C41 (DE3) cells; Arabidopsis thaliana [Lin 2020]
- expressed in Escherichia coli strain strain DH5alpha; Saccharomyces cerevisiae [Kersting 2006]
- expression as GST-fusion protein in Escherichia coli strain BL21; Drosophila melanogaster [Pascual 2005]
- expression in Escherichia coli; Trypanosoma brucei, Plasmodium falciparum [Gibellini 2008, Alberge 2010]
- expression of the enzyme fused to the lacZ reporter gene in several yeast strains and in Escherichia coli strain DH5alpha, expression analysis in presence of inositol and choline in correlation to wild-type and mutated promotor; Saccharomyces cerevisiae [Kersting 2004]
- gene At2g26830, PCR-based genotyping of CEK family members CEK1-4; Arabidopsis thaliana [Lin 2015]
- gene eki1, a Sp site at position (-40/-31) is essential for the basal transcription of this gene, quantitative real-time PCR transcription analysis of ek1 mRNA, Identification of important regulatory regions in the ek1 gene promoter by analysis of 4 promoter constructs, trichostatin A activates basal ek1 promoter activity via Sp(-40/-31) site; Homo sapiens [Kuan 2016]
- gene ETNK1, overexpression of wild-type and N244S mutant enzymes in murine Ba/F3 cells; Homo sapiens [Lasho 2015]
- gene Treki1, subcloningin Escherichia coli strain DH5alpha; Trichoderma reesei [He 2015]
- into the vector pET24b for expression in Escherichia coli BL21DE3-pRIL cells; Plasmodium falciparum 3D7 [Alberge 2010]
- overview; Homo sapiens, Rattus norvegicus, Saccharomyces cerevisiae [Ishidate 1997]

Purification:
- copurification of choline kinase and ethanolamine kinase; Rattus norvegicus [Ishidate 1985]
- ethanolamine kinase I and II; Rattus norvegicus [Weinhold 1974]
- partial; Spinacia oleracea [Macher 1976]
- recombinant protein; Trypanosoma brucei [Gibellini 2008]
- using a HisTrap chelating and a gel filtration column; Plasmodium falciparum 3D7 [Alberge 2010]

Application:
- medicine (ethanolamine kinase could be a target for antimalerial therapy); Plasmodium falciparum 3D7 [Alberge 2010]
- medicine (galactosemic cataractogenesis changes substrate specificity of enzyme); Rattus norvegicus [Liu 1998]

Names used:
- cf. EC 2.7.1.32; Rattus norvegicus, Gallus gallus, Cavia porcellus, Mus musculus, Capra hircus, Columba livia, Heteropneustes fossilis, Hemidactylus sp., Hoplobatrachus tigerinus, Duttaphrynus melanostictus, Bos taurus, Phormia regina [Ishidate 1985, Upreti 1976, Brophy 1977, Weinhold 1974, Spanner 1977, Infante 1976, Shelley 1971]
- choline kinase and ethanolamine kinase activities are mediated by 2 distinct active sites, possibly on a single protein; Bos taurus [Infante 1976]
- choline kinase and ethanolamine kinase are 2 distinct enzymes; Gallus gallus, Cavia porcellus, Mus musculus, Rattus norvegicus, Capra hircus, Columba livia, Heteropneustes fossilis, Hemidactylus sp., Hoplobatrachus tigerinus, Duttaphrynus melanostictus, Phormia regina [Upreti 1976, Brophy 1977, Spanner 1977, Shelley 1971]
- choline kinase and ethanolamine kinase may not have a common active site in a single enzyme protein; Rattus norvegicus [Ishidate 1985]
- ethanolamine kinase II and choline kinase do not use a common active site; Rattus norvegicus [Weinhold 1974]
- CEK4; Arabidopsis thaliana [Lin 2015, Lin 2020]
- choline/ethanolamine kinase; Arabidopsis thaliana [Lin 2015]
- EKI1; Saccharomyces cerevisiae, Trichoderma reesei [Kersting 2006, He 2015]
- ethanolamine kinase; Plasmodium falciparum 3D7 [Alberge 2010]
- ethanolamine kinase 1; Homo sapiens [Lasho 2015]
- ethanolamine kinase 2; Mus musculus [Tian 2006]
- Etn kinase; Drosophila melanogaster, Arabidopsis thaliana [Pascual 2005, Lin 2020]
- ETNK1; Homo sapiens [Lasho 2015]
- Etnk2; Mus musculus [Tian 2006]
- PfEK; Plasmodium falciparum 3D7 [Alberge 2010]
- Treki1; Trichoderma reesei [He 2015]

References:
[Faulkner 1974] Faulkner, A.; Turner, J.M. Phosphorylation of ethanolamine in catabolism. Biodegradative adenosine triphosphate-ethanolamine phosphotransferase and related enzymes in bacteria (1974), Biochem. Soc. Trans., 2, 133-136.
[Ishidate 1985] Ishidate, K.; Furusawa, K.; Nakazawa, Y. Complete co-purification of choline kinase and ethanolamine kinase from rat kidney and immunological evidence for both kinase activities residing on the same enzyme protein(s) in rat tissues (1985), Biochim. Biophys. Acta, 836, 119-124.
[Upreti 1976] Upreti, R.K.; Sanwal, G.G.; Krishnan, P.S. Likely individuality of the enzymes catalyzing the phosphorylation of choline and ethanolamine (1976), Arch. Biochem. Biophys., 174, 658-665.
[Brophy 1977] Brophy, P.J.; Choy, P.C.; Toone, J.R.; Vance, D.E. Choline kinase and ethanolamine kinase are separate, soluble enzymes in rat liver (1977), Eur. J. Biochem., 78, 491-495.
[Weinhold 1974] Weinhold, P.A.; Rethy, V.B. The separation, purification, and characterization of ethanolamine kinase and choline kinase from rat liver (1974), Biochemistry, 13, 5135-5141.
[Spanner 1977] Spanner, S.; Ansell, G.B. Choline kinase and ethanolamine kinase activity in the cytoplasm of nerve endings from rat forebrain (1977), Biochem. Soc. Trans., 5, 164-165.
[Ramabrahmam 1981] Ramabrahmam, P.; Subrahmanyam, D. Ethanolamine kinase from Culex pipiens fatigans (1981), Arch. Biochem. Biophys., 207, 55-62.
[Infante 1976] Infante, J.P.; Kinsella, J.E. Phospholipid synthesis in mammary tissue. Choline and ethanolamine kinases: kinetic evidence for two discrete active sites (1976), Lipids, 11, 727-735.
[Shelley 1971] Shelley, R.M.; Hodgson, E. Substrate specificity and inhibition of choline and ethanolamine kinases from the fat body of Phormia rigina larvae (1971), Insect Biochem., 1, 149-156.
[Aoyama 2002] Aoyama, C.; Ohtani, A.; Ishidate, K. Expression and characterization of the active molecular forms of choline/ethanolamine kinase-alpha and -beta in mouse tissues, including carbon tetrachloride-induced liver (2002), Biochem. J., 363, 777-784.
[Ishidate 1997] Ishidate, K. Choline/ethanolamine kinase from mammalian tissues (1997), Biochim. Biophys. Acta, 1348, 70-78.
[Liu 1998] Liu, Y.; Ekambaram, M.C.; Blum, P.S.; Stimbert, C.D.; Jernigan, H.M., Jr. Galactosemic cataractogenesis disrupts intracellular interactions and changes the substrate specificity of choline/ethanolamine kinase (1998), Exp. Eye Res., 67, 193-202.
[Sung 1967] Sung, C.P.; Johnstone, R.M. Phosphorylation of choline and ethanolamine in Ehrlich ascites-carcinoma cells (1967), Biochem. J., 105, 497-503.
[Weinhold 1972] Weinhold, P.A.; Rethy, V.B. Ethanolamine phosphokinase: activity and properties during liver development (1972), Biochim. Biophys. Acta, 276, 143-154.
[Wharfe 1979] Wharfe, J.; Harwood, J.L. Lipid metabolism in germinating seeds. Purification of ethanolamine kinase from soya bean (1979), Biochim. Biophys. Acta, 575, 102-111.
[Draus 1990] Draus, E.; Niefield, J.; Vietor, K.; Havsteen, B. Isolation and characterization of the human liver ethanolamine kinase (1990), Biochim. Biophys. Acta, 1045, 195-204.
[Macher 1976] Macher, B.A.; Mudd, J.B. Partial purification and properties of ethanolamine kinase from spinach leaf (1976), Arch. Biochem. Biophys., 177, 24-30.
[Kim 1999] Kim, K.; Kim, K.H.; Storey, M.K.; Voelker, D.R.; Carman, G.M. Isolation and characterization of the Saccharomyces cerevisiae EKI1 gene encoding ethanolamine kinase (1999), J. Biol. Chem., 274, 14857-14866.
[Nyako 2001] Nyako, M.; Marks, C.; Sherma, J.; Reynolds, E.R. Tissue-specific and developmental effects of the easily shocked mutation on ethanolamine kinase activity and phospholipid composition in Drosophila melanogaster (2001), Biochem. Genet., 39, 339-349.
[Uchida 1997] Uchida, T. A novel high-molecular mass mammalian ethanolamine kinase (1997), Biochim. Biophys. Acta, 1349, 13-24.
[Pascual 2005] Pascual, A.; Chaminade, M.; Preat, T. Ethanolamine kinase controls neuroblast divisions in Drosophila mushroom bodies (2005), Dev. Biol., 280, 177-186.
[Kersting 2004] Kersting, M.C.; Choi, H.S.; Carman, G.M. Regulation of the yeast EKI1-encoded ethanolamine kinase by inositol and choline (2004), J. Biol. Chem., 279, 35353-35359.
[Kersting 2006] Kersting, M.C.; Carman, G.M. Regulation of the Saccharomyces cerevisiae EKI1-encoded ethanolamine kinase by zinc depletion (2006), J. Biol. Chem., 281, 13110-13116.
[Tian 2006] Tian, Y.; Jackson, P.; Gunter, C.; Wang, J.; Rock, C.O.; Jackowski, S. Placental thrombosis and spontaneous fetal death in mice deficient in ethanolamine kinase 2 (2006), J. Biol. Chem., 281, 28438-28449.
[Gibellini 2008] Gibellini, F.; Hunter, W.N.; Smith, T.K. Biochemical characterization of the initial steps of the Kennedy pathway in Trypanosoma brucei: the ethanolamine and choline kinases (2008), Biochem. J., 415, 135-144.
[Gustin 2008] Gustin, S.E.; Western, P.S.; McClive, P.J.; Harley, V.R.; Koopman, P.A.; Sinclair, A.H. Testis development, fertility, and survival in ethanolamine kinase 2-deficient mice (2008), Endocrinology, 149, 6176-6186.
[Signorell 2008] Signorell, A.; Jelk, J.; Rauch, M.; Buetikofer, P. Phosphatidylethanolamine is the precursor of the ethanolamine phosphoglycerol moiety bound to eukaryotic elongation factor 1A (2008), J. Biol. Chem., 283, 20320-20329.
[Ding 2007] Ding, S.T.; Yen, C.F.; Wang, P.H.; Lin, H.W.; Hsu, J.C.; Shen, T.F. The differential expression of hepatic genes between prelaying and laying geese (2007), Poult. Sci., 86, 1206-1212.
[Alberge 2010] Alberge, B.; Gannoun-Zaki, L.; Bascunana, C.; Tran van Ba, C.; Vial, H.; Cerdan, R. Comparison of the cellular and biochemical properties of Plasmodium falciparum choline and ethanolamine kinases (2010), Biochem. J., 425, 149-158.
[Lasho 2015] Lasho, T.L.; Finke, C.M.; Zblewski, D.; Patnaik, M.; Ketterling, R.P.; Chen, D.; Hanson, C.A.; Tefferi, A.; Pardanani, A. Novel recurrent mutations in ethanolamine kinase 1 (ETNK1) gene in systemic mastocytosis with eosinophilia and chronic myelomonocytic leukemia (2015), Blood Cancer J., 5, e275.
[He 2015] He, R.; Guo, W.; Zhang, D. An ethanolamine kinase Eki1 affects radial growth and cell wall integrity in Trichoderma reesei (2015), FEMS Microbiol. Lett., 362, fnv133.
[Ling 2015] Ling, C.S.; Yin, K.B.; Cun, S.T.; Ling, F.L. Expression profiling of choline and ethanolamine kinases in MCF7, HCT116 and HepG2 cells, and the transcriptional regulation by epigenetic modification (2015), Mol. Med. Rep., 11, 611-618.
[Lin 2015] Lin, Y.C.; Liu, Y.C.; Nakamura, Y. The choline/ethanolamine kinase family in Arabidopsis: essential role of CEK4 in phospholipid biosynthesis and embryo development (2015), Plant Cell, 27, 1497-1511.
[Kuan 2016] Kuan, C.S.; See Too, W.C.; Few, L.L. Sp1 and Sp3 are the transcription activators of human ek1 promoter in TSA-treated human colon carcinoma cells (2016), PLoS ONE, 11, e0147886.
[Lin 2020] Lin, Y.C.; Araguirang, G.E.; Ngo, A.H.; Lin, K.T.; Angkawijaya, A.E.; Nakamura, Y. The four Arabidopsis choline/ethanolamine kinase isozymes play distinct roles in metabolism and development (2020), Plant Physiol., 183, 152-166 .